# platelet-derived growth factor receptor-like protein
KEGG ortholog K25716
Symbol: PDGFRL

[Diseases]
- Colorectal cancer (H00020)

[Functional classification]
- KEGG Orthology (KO) > Not Included in Pathway or Brite > Unclassified: signaling and cellular processes > Signaling proteins

[Genes in model organisms]
- Homo sapiens (human): PDGFRL
- Mus musculus (house mouse): Pdgfrl
- Rattus norvegicus (rat): Pdgfrl
- Danio rerio (zebrafish): 141377606, pdgfrl

[References]
- Kawata K et al. A Tumor Suppressor Gene Product, Platelet-Derived Growth Factor Receptor-Like Protein Controls Chondrocyte Proliferation and Differentiation. J Cell Biochem 118:4033-4044 (2017) doi:10.1002/jcb.26059
